Pathway figure: Flowering time regulatory networks in cabbage
Paper: Transcriptome Analysis Reveals Key Genes and Pathways Associated with the Regulation of Flowering Time in Cabbage (Brassica oleracea L. var. capitata). Jiao Wang, et al. Plants (Basel). 2023 Oct;12(19):3413. PMC10574337, F6

Caption: Potential flowering time regulatory networks in cabbage. Genes in blue represent flowering repressors, and genes in black represent flowering promoters. The genes in the black box have regulatory interactions that have been reported before, and the genes in the pink box are candidates. The arrows indicate transcriptional activation, whereas the bars indicate transcriptional repression. The dashed line represents the putative regulatory pathway.
